CBSS-393133.3.peg.695

Functional roles, each with the reactions it catalyses.

Aspartyl-tRNA(Asn) amidotransferase subunit A (EC 6.3.5.6)
  (nothing) <=> Protein biosynthesis (rxn13782)
Aspartyl-tRNA(Asn) amidotransferase subunit B (EC 6.3.5.6)
  (nothing) <=> Protein biosynthesis (rxn13782)
Aspartyl-tRNA(Asn) amidotransferase subunit C (EC 6.3.5.6)
  (nothing) <=> Protein biosynthesis (rxn13782)

Class: Clustering-based subsystems > An uncharacterized, possibly regulatory, protein relating to translation